LGR4
Organism: Homo sapiens
Identifier: Q9BXB1
Protein name: Leucine-rich repeat-containing G protein-coupled receptor 4

Regulation collected from pathway and interaction resources:
1. RSPO1 (R-spondin-1) activates LGR4 [BioGRID, CellPhoneDB, CellTalkDB, Fantom5, Guide2Pharma, HINT, HPMR, ICELLNET, Lit-BM-17, Ramilowski2015, connectomeDB2020, iTALK, scConnect; PMID 24225776, 21693646, 24349440, 23756652, 24050775, 24165923, 25504990, 29752411]
2. RSPO3 (R-spondin-3) activates LGR4 [CellPhoneDB, CellTalkDB, EMBRACE, Fantom5, Guide2Pharma, HINT, HPMR, ICELLNET, Lit-BM-17, Ramilowski2015, connectomeDB2020, iTALK, scConnect; PMID 21693646, 21909076, 29405118, 29769720, 24050775, 25504990, 29752411]
3. RSPO2 (R-spondin-2) activates LGR4 [CellPhoneDB, CellTalkDB, EMBRACE, Fantom5, Guide2Pharma, HINT, HPMR, ICELLNET, Lit-BM-17, Ramilowski2015, SIGNOR, connectomeDB2020, iTALK, scConnect; PMID 2169364621693640, 21693646, 29769720, 24050775, 25504990, 29752411]
4. RSPO4 (R-spondin-4) activates LGR4 [CellPhoneDB, CellTalkDB, Fantom5, Guide2Pharma, HINT, HPMR, ICELLNET, Lit-BM-17, Ramilowski2015, connectomeDB2020, iTALK, scConnect; PMID 2169364621693640, 21693646, 24050775, 25504990, 29752411]
5. NDP (Norrin) acts on LGR4 [CellTalkDB, EMBRACE, Fantom5, HPMR, Ramilowski2015, connectomeDB2020, iTALK; PMID 23444378]
6. NRG1 (Pro-neuregulin-1, membrane-bound isoform) acts on LGR4 [CellTalkDB; PMID 32103204]
7. TNFSF11 (Tumor necrosis factor ligand superfamily member 11) acts on LGR4 [CellTalkDB; PMID 27064449]
8. Signalling regulators without a cited paper, each activates LGR4: CDKN1B [Wang]
9. AR (Androgen receptor) regulates transcription of LGR4 [HTRIdb; PMID 20610535]
10. E2F4 (Transcription factor E2F4) regulates transcription of LGR4 [HTRIdb; PMID 17531812]
11. STAT3 (Signal transducer and activator of transcription 3) induces transcription of LGR4 [ExTRI, NTNU.Curated; PMID 24455684]
12. hsa-miR-218 targets the mRNA of LGR4 [miRTarBase; PMID 26986507]

Intercellular roles and location: cell surface, extracellular, intracellular, plasma membrane, plasma membrane transmembrane, receptor, transmembrane